Category: Fibroblasts
Organism: Homo sapiens
Source: CellTypist, cell subtype

Members (13):
1. COL1A1, COL1A2, DCN, DPT, EBF2, GLT8D2, MXRA5, NTRK2, OLFML1, PRRX1, SFRP1, SMOC2, SRPX